Colitose (cpd02127) in ModelSEED biochemistry

formula C6H12O4, charge 0, mass 148.0; SMILES C[C@@H]1O[C@H](O)[C@@H](O)C[C@@H]1O; InChIKey KYPWIZMAJMNPMJ-BXKVDMCESA-N

Synonyms: 3,6-Dideoxy-L-galactose; 3,6-Dideoxy-L-xylo-hexose; 3,6-dideoxy-beta-L-galactose; 3,6-dideoxy-beta-L-xylo-hexopyranose; 3-deoxy-beta-L-fucose; 3-desoxy-L-fucose; L-colitose; beta-L-colitose

KEGG C03348; MetaCyc CPD-9388

Formed in:
- H2O [inside] + ATP [inside] + Colitose [outside] => ADP [inside] + Phosphate [inside] + H+ [inside] + Colitose [inside] (rxn18425, EC 3.6.3.17)
- Colitose [outside] <=> Colitose [inside] (rxn29438)
- H+ [outside] + Colitose [outside] <=> H+ [inside] + Colitose [inside] (rxn29607)
Consumed in:
- Colitose <=> 3,6-dideoxy-L-xylo-hexose (rxn42980)